Organism: Homo sapiens
Assembly: Heterodimer

Components:
RCC1 (Regulator of chromosome condensation, UniProt P18754), 1 copy
RAN (GTP-binding nuclear protein Ran, UniProt P62826), 1 copy

PDB structures: 1I2m
Evidence: physical interaction evidence used in manual assertion (ECO:0000353); intact:EBI-1031180
References: PMID 11336674, PMID 33102517, PMID 38501608

Complex: RAN-RCC1 nucleocytoplasmic transport guanyl-nucleotide exchange factor complex
Complex Portal accession: CPX-2456

Binds to chromatin and helps drive cargo transport across the nuclear pore complex, nuclear envelope formation and spindle formation. RCC1 is the guanine-nucleotide exchange factor for RAN and increases guanine nucleotide dissociation by more than five orders of magnitude, maintaining a spatial gradient of Ran-GTP within the cell with a high concentration in the nucleus and low in the cytoplasm.

Properties: One side of the seven-bladed RCC1 beta-propeller interacts with RAN via a beta-hairpin extension.

Gene Ontology: regulation of nucleocytoplasmic transport (GO:0046822); nucleosome binding (GO:0031491); guanyl-nucleotide exchange factor activity (GO:0005085); chromatin (GO:0000785)